MNXR169622: reaction in the MetaNetX namespace

Reaction: (10,17S)-dihydroperoxy-(4Z,7Z,11Z,13Z,15E,19Z)-docosahexaenoate = (4Z,7Z,10Z,13Z,16Z,19Z)-docosahexaenoate + 2 O2
Mass and charge balanced.
Compounds:
- (10,17S)-dihydroperoxy-(4Z,7Z,11Z,13Z,15E,19Z)-docosahexaenoate (MNXM163011; chebi:133948), C22H31O6, charge -1, SMILES CC/C=C\C[C@@H](/C=C/C=C\C=C/C(C/C=C\C/C=C\CCC(=O)[O-])OO)OO
- (4Z,7Z,10Z,13Z,16Z,19Z)-docosahexaenoate (MNXM7161; chebi:77016), C22H31O2, charge -1, SMILES CC/C=C\C/C=C\C/C=C\C/C=C\C/C=C\C/C=C\CCC(=O)[O-]
- O2 (MNXM735438; chebi:15379), O2, charge 0, SMILES O=O

The same reaction in each source database:
- Rhea 51136: (4Z,7Z,10Z,13Z,16Z,19Z)-docosahexaenoate + 2 O2 = (10,17S)-dihydroperoxy-(4Z,7Z,11Z,13Z,15E,19Z)-docosahexaenoate
